Gab1 (MGI:MGI:108088)
Organism: Mus musculus
Type: Gene Ontology causal activity model

Annotated activities:
- Gab1 acts causally upstream of or within heart development (results in development of heart ventricle) [mutant phenotype: PMID 10779359]
- Gab1 acts causally upstream of or within response to oxidative stress [direct assay: PMID 12808090]
- Gab1 acts causally upstream of or within labyrinthine layer development (results in development of extraembryonic component) [mutant phenotype: PMID 10779359]
- Gab1 acts causally upstream of or within positive regulation of MAPK cascade [direct assay, mutant phenotype: PMID 10779359, PMID 11940581]
- Gab1 acts causally upstream of or within positive regulation of MAP kinase activity (input Mapk8) [mutant phenotype: PMID 12808090]
- Gab1 acts causally upstream of or within epidermal growth factor receptor signaling pathway (occurs in epithelial cell) [mutant phenotype: PMID 10779359]
- Gab1 acts causally upstream of or within interleukin-6-mediated signaling pathway (occurs in epithelial cell) [mutant phenotype: PMID 10779359]
- Gab1 acts causally upstream of or within regulation of cell migration [genetic interaction: PMID 16166380]
- Gab1 acts causally upstream of or within epidermis development (results in development of eyelid) [mutant phenotype: PMID 10779359]
- Gab1 acts causally upstream of or within signal transduction [direct assay: PMID 11940581]
- Gab1 acts causally upstream of or within platelet-derived growth factor receptor signaling pathway (occurs in epithelial cell) [mutant phenotype: PMID 10779359]
- Gab1 acts causally upstream of or within epidermis development (results in development of epidermis granular layer) [mutant phenotype: PMID 10779359]
Other statements:
- Gab1 (located in cytoplasm (part of embryo; part of early embryonic cell (metazoa))) [direct assay: PMID 15736129]